Urea cycle and metabolism of amino groups in an organism that the file does not name
Subsystem of OptFlux repository model iVW583, a genome-scale metabolic model of an organism that the file does not name. It holds 15 reactions and 15 genes.

- ATP + NAGLU => ADP + NAGLUP in the cytoplasm. acetylglutamate kinase (EC 2.7.2.8), encoded by Contig1784.orf1.
- NADPH + NAGLUP => NADP + NAGLUS + PI in the cytoplasm. N-acetyl-gamma-glutamyl-phosphate reductase (EC 1.2.1.38), encoded by Contig444.orf1.
- GLU + NAGLUS => AKG + NAORN in the cytoplasm. acetonitrile aminotransferase (EC 2.6.1.11), encoded by Contig1784.orf2.
- GLU + NAGLUS => AKG + NAORN in the cytoplasm. acetonitrile aminotransferase (EC 2.6.1.11), encoded by Contig1822.orf6.
- GLU + NAGLUS => AKG + NAORN in the cytoplasm. acetonitrile aminotransferase (EC 2.6.1.11), encoded by Contig1386.orf3.
- GLU + NAGLUS => AKG + NAORN in the cytoplasm. acetonitrile aminotransferase (EC 2.6.1.11), encoded by Contig1476.orf6.
- GLU + NAGLUS => AKG + NAORN in the cytoplasm. acetonitrile aminotransferase (EC 2.6.1.11), encoded by Contig1985.orf5.
- GLU + NAGLUS => AKG + NAORN in the cytoplasm. acetonitrile aminotransferase (EC 2.6.1.11), encoded by Contig2093.orf9.
- GLU + NAGLUS => AKG + NAORN in the cytoplasm. acetonitrile aminotransferase (EC 2.6.1.11), encoded by Contig1564.orf4.
- GLU + NAGLUS => AKG + NAORN in the cytoplasm. acetonitrile aminotransferase (EC 2.6.1.11), encoded by Contig1888.orf2.
- GLU + NAGLUS => AKG + NAORN in the cytoplasm. acetonitrile aminotransferase (EC 2.6.1.11), encoded by Contig2053.orf12.
- GLU + NAGLUS => AKG + NAORN in the cytoplasm. acetonitrile aminotransferase (EC 2.6.1.11), encoded by Contig2120.orf9.
- ATP + GLU => ADP + GLUP in the cytoplasm. glutamate 5-kinase (EC 2.7.2.11), encoded by Contig1960.orf10.
- GLUP + NADPH => GLUGSAL + NADP + PI in the cytoplasm. glutamate-5-semialdehyde dehydrogenase (EC 1.2.1.41), encoded by Contig1553.orf7.
- GLUP + NADPH => GLUGSAL + NADP + PI in the cytoplasm. glutamate-5-semialdehyde dehydrogenase (EC 1.2.1.41), encoded by Contig1959.orf5.

Genes: Contig444.orf1, Contig1553.orf7, Contig1959.orf5, Contig1784.orf1, Contig1960.orf10, Contig1784.orf2, Contig1822.orf6, Contig1386.orf3, Contig1476.orf6, Contig1985.orf5, Contig2093.orf9, Contig1564.orf4, Contig1888.orf2, Contig2053.orf12, Contig2120.orf9